RHOA-IP3R-TRPC1 complex

Organism: Homo sapiens

Subunits:
Inositol 1,4,5-trisphosphate receptor type 1 (ITPR1, UniProt Q14643). Intracellular channel that mediates calcium release from the endoplasmic reticulum following stimulation by inositol 1,4,5- trisphosphate
Transforming protein RhoA (RHOA, UniProt P61586). Regulates a signal transduction pathway linking plasma membrane receptors to the assembly of focal adhesions and actin stress fibers. Involved in a microtubule-dependent signal that is required for the myosin contractile ring formation during cell cycle cytokinesis. Plays an essential role in cleavage furrow formation. Required for the apical junction formation of keratinocyte cell-cell adhesion. Stimulates PKN2 kinase activity. May be an activator of PLCE1. Activated by ARHGEF2, which promotes the exchange of GDP for GTP. Essential for the SPATA13-mediated regulation of cell migration and adhesion assembly and disassembly. The MEMO1-RHOA-DIAPH1 signaling pathway plays an important role in ERBB2-dependent stabilization of microtubules at the cell cortex. It controls the localization of APC and CLASP2 to the cell membrane, via the regulation of GSK3B activity. In turn, membrane-bound APC allows the localization of the MACF1 to the cell membrane, which is required for microtubule capture and stabilization. Regulates a signal transduction pathway linking plasma membrane receptors to the assembly of focal adhesions and actin stress fibers. Involved in a microtubule-dependent signal that is required for the myosin contractile ring formation during cell cycle cytokinesis. Plays an essential role in cleavage furrow formation. Required for the apical junction formation of keratinocyte cell-cell adhesion. May be an activator of PLCE1. Activated by ARHGEF2, which promotes the exchange of GDP for GTP. Essential for the SPATA13-mediated regulation of cell migration and adhesion assembly and disassembly. The MEMO1-RHOA-DIAPH1 signaling pathway plays an important role in ERBB2-dependent stabilization of microtubules at the cell cortex. It controls the localization of APC and CLASP2 to the cell membrane, via the regulation of GSK3B activity. In turn, membrane-bound APC allows the localization of the MACF1 to the cell membrane, which is required for microtubule capture and stabilization (By similarity). Regulates KCNA2 potassium channel activity by reducing its location at the cell surface in response to CHRM1 activation; promotes KCNA2 endocytosis (PubMed:9635436, PubMed:19403695).
Short transient receptor potential channel 1 (TRPC1, UniProt P48995). Thought to form a receptor-activated non-selective calcium permeant cation channel. Probably is operated by a phosphatidylinositol second messenger system activated by receptor tyrosine kinases or G-protein coupled receptors. Seems to be also activated by intracellular calcium store depletion